Cenobamate
Danio rerio, Comparative Toxicogenomics Database, MeSH C000654784

Cenobamate results in increased expression of mRNA:
- gap43, gfap, nes (PMID 39667564)

Cenobamate results in increased activity of protein:
- ache (PMID 39667564)

Cenobamate affects the expression of mRNA:
- syn2a (PMID 39667564)

Effects on cell and tissue processes:
- Cenobamate results in decreased hatching, in Zygote, Embryo, Nonmammalian (PMID 39667564)
- Cenobamate results in decreased locomotory behavior, in Body Regions (PMID 39667564)
- Cenobamate results in increased negative regulation of heart rate, in Heart (PMID 39667564)
